Regulated operon: xkdA
Organism: Bacillus subtilis 168
Source: DBTBS 4.1

Genes
Genes Synonyms Direction Genome position Function COG ID
xkdA ykxA - 1320570..1321166 COG2856E

Operon evidence: Genome analysis; downstream gene is on the opposite strand
Reference: Au N, et al. (2005)

Promoters

Binding factor Regulation Location Absolute position Binding seq.(cis-element) Experimental evidence
LexA Negative ND 1321177..1321200 AAAACAGAACAAACGTTCGAAAGG Au N, et al. (2005): GS AR DB

Terminator

No Data
